# 23S rRNA (guanine2535-N1)-methyltransferase
KEGG ortholog K21515
Symbol: aviRa
EC: 2.1.1.209
